Bordbar2011_TissueSpecific-Adipocyte_MetabolicNetwork (BioModels MODEL1111070000): Reactions with no subsystem
Organism: Homo sapiens
30 reactions and 3 genes.

reaction | equation | compartment | EC | gene rule | PMID
Biomass_Hsa_Adp_1GAM: Biomass Demand, Human Adipocyte (biosynthetic GAM) | 0.02142 L-Alanine + 0.01019 L-Arginine + 0.01146 L-Asparagine + 0.01146 L-Aspartate + 1.06415 ATP + 0.2784 Cholesterol + 9e-06 cardiolipin, adipocyte + 2.3e-05 CTP + 0.004265 L-Cysteine + 0.000244 dATP + 0.000163 dCTP + 0.000163 dGTP + 0.000244 dTTP + 3.2e-05 Average fatty acid, human adipocyte + 0.01407 L-Glutamine + 0.01407 L-Glutamate + 0.03261 Glycine + 0.000537 Glycogen C6H10O5 + 2.6e-05 GTP + 0.8183 H2O + 0.004687 L-Histidine + 0.01047 L-Isoleucine + 0.02076 L-Leucine + 0.01359 L-Lysine + 0.003172 L-Methionine + 0.000119 Phosphatidylcholine, human adipoctye + 5.9e-05 phosphatidylethanolamine, human adipoctye + 0.009515 L-Phenylalanine + 2e-06 phosphatidyl-1D-myo-inositol, human adipocyte + 0.01628 L-Proline + 2e-06 Phosphatidylserine, human adipocyte + 0.01353 L-Serine + 1.2e-05 Sphingomyeline, adipocyte + 0.01167 L-Threonine + 0.000815 triglyceride, human adipoctye + 0.001349 L-Tryptophan + 0.006359 L-Tyrosine + 1.4e-05 UTP + 0.01492 L-Valine => 1.06413 ADP + 1.06413 H+ + 1.06413 Phosphate + 0.000891 Diphosphate | cytoplasm | - | - | -
EX_chol_bl: Choline exchange | Choline [blood] <=> Choline C5H14NO [extrasystem] | several | - | - | -
EX_dcsea9_bl: docosenoate (C22:1, n-9) exchange | docosenoate (C22:1, n-9) [blood] => dcsea9 [extrasystem] | several | - | - | -
EX_dcshea3_bl: docosahexaenoate (C22:6, n-3) exchange | docosahexaenoate (C22:6, n-3) [blood] => dcshea3 [extrasystem] | several | - | - | -
EX_dcspea3_bl: docosapentaenoate (C22:5, n-3) exchange | docosapentaenoate (C22:5, n-3) [blood] => dcspea3 [extrasystem] | several | - | - | -
EX_ddca_bl: dodecanoate (C12:0) exchange | dodecanoate (C12:0) [blood] => Dodecanoate (n-C12:0) [extrasystem] | several | - | - | -
EX_ecsa_bl: Eicosanoate (n-C20:0) exchange | Eicosanoate (n-C20:0) [blood] => ecsa [extrasystem] | several | - | - | -
EX_ecsea11_bl: eicosenoate (C20:1, n-11) exchange | eicosenoate (C20:1, n-11) [blood] => ecsea11 [extrasystem] | several | - | - | -
EX_ecsea9_bl: eicosenoate (C20:1, n-9) exchange | eicosenoate (C20:1, n-9) [blood] => ecsea9 [extrasystem] | several | - | - | -
EX_ecstea6_bl: eicosatrienoate (C20:3, n-6) exchange | eicosatrienoate (C20:3, n-6) [blood] => ecstea6 [extrasystem] | several | - | - | -
EX_ecsttea6_bl: eicosatetraenoate (C20:4, n-6) exchange | eicosatetraenoate (C20:4, n-6) [blood] => ecsttea6 [extrasystem] | several | - | - | -
EX_hdca_bl: hexadecanoate (n-C16:0) exchange | hexadecanoate (n-C16:0) [blood] => Hexadecanoate (n-C16:0) [extrasystem] | several | - | - | -
EX_hdcea7_bl: hexadecenoate (C16:1, n-7) exchange | hexadecenoate (C16:1, n-7) [blood] => hdcea7 [extrasystem] | several | - | - | -
EX_hdcea9_bl: hexadecenoate (C16:1, n-9) exchange | hexadecenoate (C16:1, n-9) [blood] => hdcea9 [extrasystem] | several | - | - | -
EX_hpdca_bl: heptadecanoate (C17:0) exchange | heptadecanoate (C17:0) [blood] => Heptadecanoate C170 C17H33O2 [extrasystem] | several | - | - | -
EX_hpdcea8_bl: heptadecenoate (C17:1, n-8) exchange | heptadecenoate (C17:1, n-8) [blood] => hpdcea8 [extrasystem] | several | - | - | -
EX_ocdca_bl: octadecanoate (n-C18:0) exchange | octadecanoate (n-C18:0) [blood] => Octadecanoate (n-C18:0) [extrasystem] | several | - | - | -
EX_ocdcea5_bl: octadecenoate (C18:1, n-5) exchange | octadecenoate (C18:1, n-5) [blood] => ocdcea5 [extrasystem] | several | - | - | -
EX_ocdcea7_bl: octadecenoate (C18:1, n-7) exchange | octadecenoate (C18:1, n-7) [blood] => ocdcea7 [extrasystem] | several | - | - | -
EX_ocdcea9_bl: octadecenoate (C18:1, n-9) exchange | octadecenoate (C18:1, n-9) [blood] => ocdcea9 [extrasystem] | several | - | - | -
EX_ocdctra3_bl: octadecatrienoate (C18:3, n-3) exchange | ocdctra3 [extrasystem] => octadecatrienoate (C18:3, n-3) [blood] | several | - | - | -
EX_ocddea6_bl: octadecadienoate (C18:2, n-6) exchange | ocddea6 [extrasystem] => octadecadienoate (C18:2, n-6) [blood] | several | - | - | -
EX_ocsttea6_bl: ocosatetraenoate (C22:4, n-6) exchange | ocosatetraenoate (C22:4, n-6) [blood] => ocsttea6 [extrasystem] | several | - | - | -
EX_pnto_R_bl: (R)-Pantothenate exchange | (R)-Pantothenate [blood] => pnto_R [extrasystem] | several | - | - | -
EX_ptdca_bl: pentadecanoate (C15:0) exchange | pentadecanoate (C15:0) [blood] => Pentadecanoate C150 C15H29O2 [extrasystem] | several | - | - | -
EX_ttdca_bl: tetradecanoate (C14:0) exchange | tetradecanoate (C14:0) [blood] => Tetradecanoate (n-C14:0) [extrasystem] | several | - | - | -
EX_ttdcea5_bl: tetradecenoate (C14:1, n-5) exchange | tetradecenoate (C14:1, n-5) [blood] => ttdcea5 [extrasystem] | several | - | - | -
MTHFD2m: methylenetetrahydrofolate dehydrogenase (NAD), mitochondrial | 5,10-Methylenetetrahydrofolate + Nicotinamide adenine dinucleotide <=> 5,10-Methenyltetrahydrofolate + Nicotinamide adenine dinucleotide - reduced | mitochondrion | 1.5.1.15 | NM_006636.3 | -
MTHFCm: methenyltetrahydrofolate cyclohydrolase, mitochondrial | H2O + 5,10-Methenyltetrahydrofolate <=> 10-Formyltetrahydrofolate + H+ | mitochondrion | 1.5.1.15, 3.5.4.9 | NM_005956.2 or NM_006636.3 or NM_015440.3 | -
MTHFDm: methylenetetrahydrofolate dehydrogenase (NADP), mitochondrial | 5,10-Methylenetetrahydrofolate + Nicotinamide adenine dinucleotide phosphate <=> 5,10-Methenyltetrahydrofolate + Nicotinamide adenine dinucleotide phosphate - reduced | mitochondrion | 1.5.1.5 | NM_015440.3 or NM_005956.2 | -

Genes: NM_005956.2, NM_006636.3, NM_015440.3